Classical model of the basal ganglia (; )
Stimulation-Induced Dyskinesias Inform Basal Ganglia Models and the Mechanisms of Deep Brain Stimulation. Jason T. Moyer, et al. J Neurosci. 2007 Feb 21;27(8):1799-1800. PMC6673567, Figure 1

Classical model of the basal ganglia (; ). Death of dopaminergic neurons in the SNc reduces inhibition of the indirect pathway via dopamine D2 receptors and reduces activation of the direct pathway via dopamine D1 receptors. Accordingly, the net effect of dopamine loss, as in Parkinson's disease, is increased inhibition of thalamocortical activity and impaired movement. This model predicts that basal activity of the STN should be increased in Parkinson's disease. GPe, External segment of the globus pallidus; GPi, internal segment of the globus pallidus.

Text mining of the figure suggests these Homo sapiens genes: EEF1A2, GPI, GYPE
